A schematic representation of the proposed mechanism of action of BTZ on DprE1 inhibition and decaprenyl phosphate recycling
Benzothiazinones Mediate Killing of Corynebacterineae by Blocking Decaprenyl Phosphate Recycling Involved in Cell Wall Biosynthesis. Shipra Grover, et al. J Biol Chem. 2014 Feb 28;289(9):6177-6187. PMC3937683, FIGURE 8

A schematic representation of the proposed mechanism of action of BTZ on DprE1 inhibition and decaprenyl phosphate recycling. DPA synthesis is crucial for biosynthesis of arabinan components of LAM and AG and begins with transfer of ribose phosphate from phosphoribosyl pyrophosphate (pRPP) to decaprenyl phosphate and follows the pathway where DprE1/E2 generates DPA from DPR. Treatment with BTZ043 (star) results in accumulation of DPR (highlighted in a broken circle) stalling LAM and AG biosynthesis and a block in decaprenyl phosphate recycling. Overexpression of UppS, the prenyl synthase (highlighted in a broken circle) causes restoration of the recycling pathway by supplementing enough decaprenyl phosphate for synthesis of cell wall components.
